Alfentanil Action Pathway
Source: PathBank, through Pathway Commons. Organism: Homo sapiens.
Pathway Commons derived these pairs by rule from the database's reactions. Any PMIDs belong to those reactions, and may not test the pair.

Network:
- Each of ABCC8, KCND2, KCNE2, KCNH2, KCNIP2 catalyses a step that precedes the step catalysed by ATP1A1, ATP1A2, ATP1A3, ATP1A4, ATP1B1, ATP1B2, ATP1B3, FXYD2 [PMID 2430951, 2477373, 2559024, 2838329, 8798450, 8918259 and 64 more].
- ALG10B catalyses a step that precedes the step catalysed by ATP1A1, ATP1A2, ATP1A3, ATP1A4, ATP1B1, ATP1B2, ATP1B3, FXYD2.
- Each of ATP1A1, ATP1A2, ATP1A3, ATP1A4, ATP1B1, ATP1B2, ATP1B3, FXYD2 catalyses a step that precedes the step catalysed by CHRNA4, CHRNB2, SCN10A, SCN1B, SCN5A [PMID 1309946, 1325650, 2430951, 2477373, 2559024, 2838329 and 51 more]; SNTA1, SNTB1, SNTB2.
- Each of CHRNA4, CHRNB2 catalyses a step that precedes the step catalysed by ATP1A1, ATP1A2, ATP1A3, ATP1A4, ATP1B1, ATP1B2, ATP1B3, FXYD2 [PMID 1309946, 1325650, 2430951, 2477373, 2559024, 2838329 and 51 more].
- Each of ABCC8, KCND2, KCNE2, KCNH2, KCNIP2 controls transport of the chemical potassium(1+) [PMID 9023774, 9230439, 9452476, 9831708, 10025409, 10219239 and 51 more].
- ALG10B controls transport of the chemical potassium(1+).
- Each of CACNA1A, CACNB1, GRIN1, GRIN2A, ORAI1 controls transport of the chemical calcium(2+) [PMID 1309948, 2457808, 2844759, 5961668, 6218823, 8107964 and 49 more].
- Each of CACNA1C, CACNA2D2 controls transport of the chemical calcium(2+) [PMID 1309948, 2457808, 2844759, 5961668, 6218823, 7641683 and 63 more].
- Each of CACNA1G, CACNA1H, GRIN3A, KCNQ2, KCNQ3, KCNQ4, KCNQ5 controls transport of the chemical calcium(2+).
- Each of CHRNA4, CHRNB2 controls transport of the chemical sodium(1+) [PMID 1309946, 1325650, 7720699, 8626462, 8987816, 9037075 and 38 more]; potassium(1+); calcium(2+) [PMID 1309948, 2457808, 2844759, 5961668, 6218823, 8107964 and 49 more].
- Each of SCN10A, SCN1B, SCN5A controls transport of the chemical sodium(1+) [PMID 1309946, 1325650, 7720699, 8626462, 8987816, 9037075 and 38 more].
- Each of SNTA1, SNTB1, SNTB2 controls transport of the chemical sodium(1+).
- Found in complexes with one another: ATP1A1, ATP1A2, ATP1A3, ATP1A4, ATP1B1, ATP1B2, ATP1B3, FXYD2 [PMID 14681455, 18075585, 19542013, 21228272, 25772291, 35803952 and 1 more].
- Found in complexes with one another: CACNA1A, CACNA2D2, CACNB1.
- Found in complexes with one another: GRIN1, GRIN2A, GRIN3A [PMID 14681455, 18184566, 19793963, 22246434, 24386575, 25556790 and 1 more].
- Found in complexes with one another: CHRNA4, CHRNB2 [PMID 12202488].
- Found in complexes with one another: KCND2, KCNIP2 [PMID 11747815, 14681455].
- Found in complexes with one another: SCN10A, SCN1B.

Genes (36): ABCC8, ALG10B, ATP1A1, ATP1A2, ATP1A3, ATP1A4, ATP1B1, ATP1B2, ATP1B3, CACNA1A, CACNA1C, CACNA1G, CACNA1H, CACNA2D2, CACNB1, CHRNA4, CHRNB2, FXYD2, GRIN1, GRIN2A, GRIN3A, KCND2, KCNE2, KCNH2, KCNIP2, KCNQ2, KCNQ3, KCNQ4, KCNQ5, ORAI1, SCN10A, SCN1B, SCN5A, SNTA1, SNTB1, SNTB2
Small molecules (3): calcium(2+); potassium(1+); sodium(1+)